Organism: Arabidopsis thaliana
Source: AGRIS AtRegNet

Targets (5):
- PHV (AT1G30490), Homeobox-leucine zipper family protein / lipid-binding START domain-containing protein: direct, Taylor-Teeples et al. 2014, PMID 25533953
- 4CL1 (AT1G51680), 4-coumarate:CoA ligase 1: direct, Taylor-Teeples et al. 2014, PMID 25533953
- PHB (AT2G34710), Homeobox-leucine zipper family protein / lipid-binding START domain-containing protein: direct, Taylor-Teeples et al. 2014, PMID 25533953
- CYP98A3 (AT2G40890), cytochrome P450, family 98, subfamily A, polypeptide 3: direct, PMID 25533953
- REV (AT5G60690), Homeobox-leucine zipper family protein / lipid-binding START domain-containing protein: direct, Taylor-Teeples et al. 2014, PMID 25533953

Regulon: TMO6 regulon
Regulator gene: AT5G60200, TARGET OF MONOPTEROS 6
